ZNF75A: pathway-derived functional interactions
Reactome functional interaction network. Organism: Homo sapiens.

ZNF75A is acted on by [expression control] E2F6.